MNXR166339: 25/26-hydroxycholesterol 7alpha-hydroxylase

Reaction: reduced [NADPH--hemoprotein reductase] + O2 + 25-hydroxycholesterol = oxidized [NADPH--hemoprotein reductase] + 7alpha,25-dihydroxycholesterol + H2O
Not balanced or not checked.
Compounds:
- reduced [NADPH--hemoprotein reductase] (MNXM1090405; rheaG:11964)
- O2 (MNXM735438; chebi:15379), O2, charge 0, SMILES O=O
- 25-hydroxycholesterol (MNXM740834; chebi:42977), C27H46O2, charge 0, SMILES C[C@H](CCCC(C)(C)O)[C@H]1CC[C@H]2[C@@H]3CC=C4C[C@@H](O)CC[C@]4(C)[C@H]3CC[C@]12C
- oxidized [NADPH--hemoprotein reductase] (MNXM1090406; rheaG:11965)
- 7alpha,25-dihydroxycholesterol (MNXM730753; chebi:37623), C27H46O3, charge 0, SMILES C[C@H](CCCC(C)(C)O)[C@H]1CC[C@H]2[C@@H]3[C@H](O)C=C4C[C@@H](O)CC[C@]4(C)[C@H]3CC[C@]12C
- H2O (WATER; mnx:WATER), H2O, charge 0, SMILES [H]O[H]
EC numbers: 1.14.14.29 (25/26-hydroxycholesterol 7alpha-hydroxylase)

The same reaction in each source database:
- Rhea 24308: 25-hydroxycholesterol + reduced [NADPH--hemoprotein reductase] + O2 = 7alpha,25-dihydroxycholesterol + oxidized [NADPH--hemoprotein reductase] + H2O + H(+)
